# IKZF5 (IKAROS family zinc finger 5)

Organism: Homo sapiens
Source: CollecTRI2
Regulator class: DNA-binding transcription factor
Content: signed links from curated resources and from text mining of abstracts (ExTRI2); counts in brackets are statements of an increase or a decrease

Activated targets (1):
- LNPEP (leucyl and cystinyl aminopeptidase): SIGNOR (2 up, 0 down); PMID 15894523
